Curated chemical-gene interactions, Comparative Toxicogenomics Database
Organism: Rattus norvegicus

Effects on cell and tissue processes:
- [[Selenium deficiency co-treated with T-2 Toxin] affects amino acid metabolic process] which results in decreased abundance of the compound, in Heart (PMID 38796086)

Compound: O-acetylserine (MeSH C043943)
